RHEA:70963: D-phenylalanine + O2 + H2O = 3-phenylpyruvate + H2O2 + NH4(+)

Left side:
- D-phenylalanine [D-phenylalanine zwitterion]: CHEBI:57981; formula C9H11NO2, charge 0; SMILES [NH3+][C@H](Cc1ccccc1)C(=O)[O-]
- O2 [dioxygen]: CHEBI:15379; formula O2, charge 0; SMILES O=O
- H2O [water]: CHEBI:15377; formula H2O, charge 0; SMILES O
Right side:
- 3-phenylpyruvate [keto-phenylpyruvate]: CHEBI:18005; formula C9H7O3, charge -1; SMILES O=C([O-])C(=O)Cc1ccccc1
- H2O2 [hydrogen peroxide]: CHEBI:16240; formula H2O2, charge 0; SMILES OO
- NH4(+) [ammonium]: CHEBI:28938; formula H4N, charge 1; SMILES [NH4+]
Reaction SMILES (left to right): [NH3+][C@H](CC1=CC=CC=C1)C(=O)[O-].O=O.[H]O[H]>>O=C([O-])C(=O)CC1=CC=CC=C1.[H]OO[H].[H][N+]([H])([H])[H]
Status: approved, chemically balanced.
Gene Ontology function: GO:0003884 D-amino-acid oxidase activity
Specific form of: a D-alpha-amino acid + O2 + H2O = a 2-oxocarboxylate + H2O2 + NH4(+) (RHEA:21816)

Enzymes curated in Swiss-Prot (16 proteins, 16 organisms):
- Caenorhabditis elegans: daao-1, D-amino-acid oxidase (Q95XG9; physiological direction left-to-right; experimental; PMID:20564561)
- Dictyostelium discoideum (Social amoeba): ddo-1, D-amino-acid oxidase (Q556W1; physiological direction left-to-right; experimental; PMID:29740415)
- Dugesia ryukyuensis (Freshwater planarian flatworm): daao, D-amino acid oxidase (T2HG31; physiological direction left-to-right; experimental; PMID:24434168)
- Glutamicibacter protophormiae (Brevibacterium protophormiae): dao, D-amino-acid oxidase (Q7X2D3; physiological direction left-to-right; experimental; PMID:17279391, PMID:36889103)
- Homo sapiens (Human): DAO, D-amino-acid oxidase (P14920; physiological direction left-to-right; experimental; PMID:20567862)
- Mus musculus (Mouse): Dao, D-amino-acid oxidase (P18894; physiological direction left-to-right; experimental; PMID:20567862)
- Rasamsonia emersonii (Thermophilic fungus) (Talaromyces emersonii): DAO1, D-amino-acid oxidase (A0A499UB99; physiological direction left-to-right; experimental; PMID:31420577)
- Rattus norvegicus (Rat): Dao, D-amino-acid oxidase (O35078; physiological direction left-to-right; experimental; PMID:21981077)
- Sus scrofa (Pig): DAO, D-amino-acid oxidase (P00371; physiological direction left-to-right; experimental; PMID:16751595, PMID:24644036, PMID:28592826)
- Trigonopsis variabilis (Yeast): DAO1, D-amino-acid oxidase (Q99042; physiological direction left-to-right; experimental; PMID:23157298)
- Unknown prokaryotic organism: dao, D-amino-acid oxidase (A0A0E3JXD9; physiological direction left-to-right; experimental; PMID:25900453)
- Caenorhabditis briggsae: daao-1, D-amino-acid oxidase (A8XJ44; physiological direction left-to-right; by similarity)
- Cavia porcellus (Guinea pig): DAO, D-amino-acid oxidase (Q9Z1M5; physiological direction left-to-right; by similarity)
- Cricetulus griseus (Chinese hamster) (Cricetulus barabensis griseus): DAO, D-amino-acid oxidase (Q9Z302; physiological direction left-to-right; by similarity)
- Macaca fascicularis (Crab-eating macaque) (Cynomolgus monkey): DAO, D-amino-acid oxidase (A2V9Y8; physiological direction left-to-right; by similarity)
- Oryctolagus cuniculus (Rabbit): DAO, D-amino-acid oxidase (P22942; physiological direction left-to-right; by similarity)

Literature: PMID:17088322, PMID:31420577, PMID:16751595, PMID:17303072, PMID:17279391
